Azidocillin
KEGG drug group DG00537

## Class
Antibacterial
DG01710  beta-Lactam antibiotic
DG01713  Penicillin skeleton group
DG01480  Penicillin
DG01778  beta-Lactamase sensitive penicillin

## Members
D07235  Azidocillin (INN)
D07484  Azidocillin sodium salt

## Comment
ATC code: J01CE04
